Organism: Homo sapiens
Category: Metabolic

Proteins
Cytochrome P450 3A4 (CYP3A4, P08684)

Compounds and other labels in the diagram
Liver; Midodrine; Pentazocine; Sildenafil

Summary
Metabolites of Template5MB5 are predicted with biotransformer.

References
PMID 35536252

Pathway: Template5MB5 Predicted Metabolism Pathway (PW176495)